A scenario is the conversion of a defined substrate into a defined product. Each reaction list is pooled over the scenarios named above it and their alternative paths, so a single conversion may use only some of its reactions.

Scenario: Erythrose4P and Phosphoenolpyruvate to Chorismate
  H2O + Phosphoenolpyruvate + D-Erythrose4-phosphate => Phosphate + DAHP (EC 2.5.1.54, 4.1.2.15)
  DAHP => Phosphate + 5-Dehydroquinate (EC 4.2.3.4)
  5-Dehydroquinate <=> H2O + 3-Dehydroshikimate (EC 4.2.1.10)
  NADP + Shikimate <=> NADPH + H+ + 3-Dehydroshikimate (EC 1.1.1.25, 1.1.1.282)
  ATP + Shikimate <=> ADP + H+ + 3-phosphoshikimate (EC 2.7.1.71)
  Phosphoenolpyruvate + 3-phosphoshikimate <=> Phosphate + 5-O--1-Carboxyvinyl-3-phosphoshikimate (EC 2.5.1.19)
  5-O--1-Carboxyvinyl-3-phosphoshikimate => Phosphate + Chorismate (EC 4.2.3.5)

The SEED subsystem above is Common Pathway For Synthesis of Aromatic Compounds (DAHP synthase to chorismate).